Class: G protein-coupled receptor

Ligands:
- Endogenous: neuropeptide Y [NPY|Npy|Npy] (agonist; human)
- Endogenous: neuropeptide Y [NPY|Npy|Npy] (agonist, full agonist; pIC50 8.6-8.8; rat; PMID 1316999)
- Endogenous: neuropeptide Y [NPY|Npy|Npy] (agonist, full agonist; pKi 10.5; rat; PMID 9145427)
- Endogenous: pancreatic polypeptide [Ppy] (agonist, full agonist; pKi 7.0; rat; PMID 9145427)
- Endogenous: peptide YY [PYY] (agonist; human)
- Endogenous: peptide YY [Pyy|Pyy|PYY] (agonist, full agonist; pKi 10.2; rat; PMID 9145427)
- NPY [NPY] (agonist, full agonist; pKi 10.0; rat; PMID 9145427)
- NPY [NPY] (agonist, full agonist; pKi 9.7; human; PMID 16097949)
- NPY-(13-36) (pig) (agonist, full agonist; pKi 7.8; rat; PMID 9145427)
- NPY-(2-36) (agonist, full agonist; pKi 9.2; rat; PMID 9145427)
- NPY-(2-36) (pig) (agonist, full agonist; pIC50 6.3; rat; PMID 10694200)
- NPY-(3-36) (pig) (agonist, full agonist; pKi 7.7; rat; PMID 9145427)
- PYY-(13-36) (mouse, rat, pig) (agonist, full agonist; pKi 7.5; rat; PMID 9145427)
- PYY-(3-36) [PYY] (agonist, full agonist; pKi 7.4; rat; PMID 9145427)
- [125I]NPY (human, mouse, rat) (agonist, full agonist; pKd 9.2; rat; PMID 1316999)
- [125I]PYY (pig) (agonist, full agonist; pKd 10.2; human; PMID 16097949)
- [125I]PYY (pig) (agonist, full agonist; pKd 9.1; human; PMID 1317848)
- [125I][Leu31,Pro34]NPY (agonist, full agonist; human)
- [3H]NPY (human, mouse, rat) (agonist, full agonist; pKd 8.8; mouse; PMID 7623780)
- [Ala31,Aib32]NPY (pig) (agonist, full agonist; pIC50 6.0; human; PMID 12069595)
- [Leu31,Pro34]NPY (agonist; pEC50 7.1; human; PMID 8590988)
- [Leu31,Pro34]NPY (agonist, full agonist; pIC50 8.0-8.6; rat; PMID 1316999)
- [Leu31,Pro34]NPY (agonist, full agonist; pKi 10.6; rat; PMID 9145427)
- [Leu31,Pro34]NPY (pig) (agonist, full agonist; pIC50 8.4; rat; PMID 10694200)
- [Leu31,Pro34]PYY (human) (agonist, full agonist; human)
- [Leu31,Pro34]PYY (human) (agonist, full agonist; pKi 10.2; rat; PMID 9145427)
- [Leu31,Pro34]PYY (pig) (agonist, full agonist; pIC50 7.4; rat; PMID 10694200)
- [Pro34]NPY (agonist, full agonist; human)
- [Pro34]PYY (human) (agonist, full agonist; human)
- pancreatic polypeptide [PPY] (agonist, full agonist; pKi 7.9; rat; PMID 9145427)
- peptide YY [PYY] (agonist, full agonist; pIC50 7.6-8.5; rat; PMID 1316999, 10694200)
- BIBO3304 (antagonist; pIC50 9.7; rat; PMID 10694200)
- BIBO3304 (antagonist, selective; pIC50 9.5; human; PMID 9806339)
- BIBP3226 (antagonist, selective; pKi 8.1-9.3; human; PMID 7562541, 7562543)
- BIBP3226 (antagonist; pKi 7.9-8.5; rat; PMID 9145427, 8886416, 7562541)
- BMS-193885 (antagonist; pKd 8.5; human; PMID 18573246)
- GR231118 (antagonist; pIC50 9.5; rat; PMID 10694200)
- GR231118 (antagonist; pKi 10.9; rat; PMID 9145427)
- SR120819A (antagonist; pKi 8.4; human; PMID 16097949)
- [125I]GR231118 (antagonist; pKd 10.0; rat; PMID 10694200)
- [3H]BIBP3226 (antagonist; pKd 8.7; human)

Rank order of potency: neuropeptide Y = peptide YY >> pancreatic polypeptide (Human)
Rank order of potency: neuropeptide Y = peptide YY >> pancreatic polypeptide (Mouse)
Rank order of potency: neuropeptide Y = peptide YY >> pancreatic polypeptide (Pig)
Rank order of potency: neuropeptide Y = peptide YY >> pancreatic polypeptide (Rat)

Target: Y1 receptor
Family: Neuropeptide Y receptors
Genes: human NPY1R; mouse Npy1r; rat Npy1r